Biosynthesis of value-added bioproducts from hemicellulose of biomass through microbial metabolic engineering
Biosynthesis of value-added bioproducts from hemicellulose of biomass through microbial metabolic engineering. Biao Geng, et al. Metab Eng Commun. 2022 Dec;15:e00211. PMC9597109, F2

Metabolic pathways for xylose utilization in microorganisms. The pathways for xylose catabolism in microorganisms include the xylose reductase-xylitol dehydrogenase (XR-XDH) pathway, isomerase pathway, pentose phosphoketolase (PK) pathway, weimberg pathway, and dahms pathway. Sed-7-P: Sedoheptulose-7-P; Gly-3-P: Glyceraldehyde-3-P; Eyr-4-P: Erythrose-4-P; Fru-6-P: Fructose-6-P; PEP: Phosphoenolpyruvate.
